Pathway figure: Interaction between gut microbiota, metabolic pathways and metabolic dysfunction‐associated steatotic liver disease based on current study findings and existing literature
Paper: Gut Microbiota Predicts Treatment Response to Empagliflozin Among MASLD Patients Without Diabetes Mellitus. Ho Yu Ng, et al. Liver Int. 2025 Feb 14;45(3). PMC11827547, F5

Caption: Interaction between gut microbiota, metabolic pathways and metabolic dysfunction‐associated steatotic liver disease based on current study findings and existing literature. Anaerostipes hadrus, Agathobaculum butyriciproducens, Roseburia inulinivorans, Roseburia faecis, Lachnospira pectinoschiza and Faecalibacterium prausnitzii produce at least one of the short‐chain fatty acids (acetate, propionate and butyrate). Acetate and propionate facilitate adipocytes to produce adiponectin and leptin, which improve insulin sensitivity in cells and inhibit the production of free fatty acids to decrease visceral obesity. Butyrate can promote the assembly of tight junction proteins in gut epithelial cells, decrease gut permeability and inhibit immune cells to reduce inflammation. The pyruvate fermentation to acetate and (S)‐lactate I pathway produces acetate to take function, while the acetyl‐CoA fermentation to butanoate II pathway produces butyrate. The L‐arginine biosynthesis II (acetyl cycle) pathway and L‐arginine biosynthesis I (via L‐ornithine) pathway produce L‐arginine to increase the level of adiponectin. The superpathway of L‐lysine, L‐threonine, and L‐methionine biosynthesis II produces L‐lysine to increase adiponectin and L‐methionine to inhibit inflammation. The superpathway of L‐cysteine biosynthesis (mammalian), L‐glutamate, and L‐glutamine biosynthesis pathway, and L‐ornithine biosynthesis I pathway produce glutathione to inhibit inflammation. The CMP‐3‐deoxy‐D‐manno‐octulosonate biosynthesis pathway produces LPS, which promotes inflammation and dampens insulin sensitivity. LPS, lipopolysaccharides
